EC 2.3.1.26: sterol O-acyltransferase

Reaction catalysed:
- a sterol + a long-chain fatty acyl-CoA = a long-chain 3-hydroxysterol ester + CoA
Other names: cholesterol acyltransferase; sterol-ester synthase
Comments:
- The enzyme catalyzes the formation of sterol esters from a sterol and long-chain fatty acyl-coenzyme A.
- The enzyme from yeast, but not from mammals, prefers monounsaturated acyl-CoA.
- In mammals the enzyme acts mainly on cholesterol and forms cholesterol esters that are stored in cytosolic droplets, which may serve to protect cells from the toxicity of free cholesterol.
- In macrophages, the accumulation of cytosolic droplets of cholesterol esters results in the formation of 'foam cells', a hallmark of early atherosclerotic lesions.
- In hepatocytes and enterocytes, cholesterol esters can be incorporated into apolipoprotein B-containing lipoproteins for secretion from the cell.
Class: Transferases (EC 2.-.-.-) > Acyltransferases (EC 2.3.-.-) > Transferring groups other than amino-acyl groups (EC 2.3.1.-)
Rhea reactions: an acyl-CoA + cholesterol = a cholesterol ester + CoA (RHEA:17729); a sterol + a long-chain fatty acyl-CoA = a long-chain 3-hydroxysterol ester + CoA (RHEA:59816)

Swiss-Prot proteins (10 in 6 organisms):
- Chlorocebus aethiops (Green monkey) (Cercopithecus aethiops): SOAT1 (O77760), SOAT2 (O77759)
- Cricetulus griseus (Chinese hamster) (Cricetulus barabensis griseus): SOAT1 (Q60457)
- Homo sapiens (Human): SOAT1 (P35610), SOAT2 (O75908)
- Macaca fascicularis (Crab-eating macaque) (Cynomolgus monkey): SOAT1 (O77761)
- Mus musculus (Mouse): Soat1 (Q61263), Soat2 (O88908)
- Rattus norvegicus (Rat): Soat1 (O70536), Soat2 (Q7TQM4)
